NUP107: innate immunity interactions
Curated in InnateDB. Organism: Homo sapiens.

EED physically associates with NUP107 (physical association). anti bait coimmunoprecipitation, epithelial cell, prostate gland, PMID 24457600